EMC1-AS1 (Homo sapiens): relations recorded in Comparative Toxicogenomics Database

EMC1-AS1 is affected by acrylamide [PMID 32763439].